Rrp9: innate immunity interactions
Curated in InnateDB. Organism: Mus musculus.

Eed interacts with Rrp9 (physical association). coimmunoprecipitation, stem cell, embryo, PMID 24457600; affinity chromatography technology, PMID 24457600